iCN718: Oxidative phosphorylation
Organism: Acinetobacter baumannii AYE
7 reactions and 30 genes.

1. Cytochrome oxidase bd (ubiquinol-8: 2 protons) (CYTBD)
   2 H+ [cytosol] + 0.5 O2 [cytosol] + Ubiquinol-8 [cytosol] → H2O [cytosol] + 2 H+ [extracellular space] + Ubiquinone-8 [cytosol]
   Genes: ABAYE_RS07335 and ABAYE_RS07340 and ABAYE_RS07345 and ABAYE_RS07350 and ABAYE_RS07355 and ((ABAYE_RS08505 and ABAYE_RS08510) or (ABAYE_RS11260 and ABAYE_RS11265))

2. Inorganic diphosphatase (PPA), EC 3.6.1.1
   H2O + Diphosphate → H+ + 2 Phosphate  (cytosol)
   Genes: ABAYE_RS18235

3. Polyphosphate kinase (PPK)
   ATP C10H12N5O13P3 + Phosphate ⇌ ADP C10H12N5O10P2 + Diphosphate  (cytosol)
   Genes: ABAYE_RS13985

4. Succinate dehyrdogenase (SUCD4)
   FADH2 + Ubiquinone-8 → FAD + Ubiquinol-8  (cytosol)
   Genes: ABAYE_RS04415 and ABAYE_RS04420 and ABAYE_RS04425 and sdhB

5. NADH dehydrogenase (menaquinone-8 & 0 protons) (NADH10)
   H+ + Menaquinone 8 + NADH → Menaquinol 8 + NAD+  (cytosol)
   Genes: (ABAYE_RS15195 and ABAYE_RS15200 and ABAYE_RS15205 and ABAYE_RS15210 and ABAYE_RS15215 and ABAYE_RS15220 and ABAYE_RS15225 and ABAYE_RS15230 and ABAYE_RS15235 and ABAYE_RS15240 and ABAYE_RS15245 and ABAYE_RS15250 and ABAYE_RS15255) and (ABAYE_RS05400 or ABAYE_RS08995)

6. NADH dehydrogenase (demethylmenaquinone-8 & 0 protons) (NADH9)
   2-Demethylmenaquinone 8 + H+ + NADH → 2-Demethylmenaquinol 8 + NAD+  (cytosol)
   Genes: (ABAYE_RS15195 and ABAYE_RS15200 and ABAYE_RS15205 and ABAYE_RS15210 and ABAYE_RS15215 and ABAYE_RS15220 and ABAYE_RS15225 and ABAYE_RS15230 and ABAYE_RS15235 and ABAYE_RS15240 and ABAYE_RS15245 and ABAYE_RS15250 and ABAYE_RS15255) and (ABAYE_RS05400 or ABAYE_RS08995)

7. NADH dehydrogenase (ubiquinone-8 ) (NADH5)
   H+ + NADH + Ubiquinone-8 → NAD+ + Ubiquinol-8  (cytosol)
   Genes: (ABAYE_RS15195 and ABAYE_RS15200 and ABAYE_RS15205 and ABAYE_RS15210 and ABAYE_RS15215 and ABAYE_RS15220 and ABAYE_RS15225 and ABAYE_RS15230 and ABAYE_RS15235 and ABAYE_RS15240 and ABAYE_RS15245 and ABAYE_RS15250 and ABAYE_RS15255) and (ABAYE_RS05400 or ABAYE_RS08995)